SYF2 (SGD:S000003361)
GO-CAM causal activity model. Organism: Saccharomyces cerevisiae S288C.

Annotated activities:
- SYF2 acts in mRNA splicing, via spliceosome [mutant phenotype: PMID 11105756]
Other statements:
- SYF2 (contributes to first spliceosomal transesterification activity) [curator inference: PMID 11105756]
- SYF2 (contributes to second spliceosomal transesterification activity) [curator inference: PMID 11105756]
- SYF2 (located in cytosol) [direct assay: PMID 22932476]
- SYF2 (located in nucleus) [direct assay: PMID 22932476]
- SYF2 (part of Prp19 complex) [direct assay: PMID 11842115]
- SYF2 (part of U2-type catalytic step 1 spliceosome) [direct assay: PMID 11105756]
- SYF2 (part of U2-type catalytic step 2 spliceosome) [direct assay: PMID 11105756]
- SYF2 (part of U2-type post-mRNA release spliceosomal complex) [direct assay: PMID 11105756]
- SYF2 (part of U2-type prespliceosome) [direct assay: PMID 11105756]